Pathway figure: Phosphorylation pathways adapted from KEGG (50)(51)
Paper: miRNA Alterations Modify Kinase Activation In The IGF-1 Pathway And Correlate With Colorectal Cancer Stage And Progression In Patients. David L. Knowlton, et al. J Cancer. 2011;2:490-502. PMC3187934, F2
Candidate Homo sapiens genes, from OCR of the figure and alias matching: IGF1R, IRS1, GRB2, TSC1, MTOR, TSC2

Caption: Phosphorylation pathways adapted from KEGG (50)(51). Cross talk of IGF-1R in Colorectal cancer. Closed arrows - activation via phosphorylation, Open arrows -inhibition via phosphorylation.
